Pathway: L-tryptophan biosynthesis
Organism: Trichlorobacter lovleyi (strain ATCC BAA-1151 / DSM 17278 / SZ) (Geobacter lovleyi)

Class: Amino-acid biosynthesis

Sub-pathway: L-tryptophan from chorismate
Step 2 of 5: Anthranilate phosphoribosyltransferase, gene trpD (Glov_2485), UniProt B3E5V8, EC 2.4.2.18
  N-(5-phospho-beta-D-ribosyl)anthranilate + diphosphate = 5-phospho-alpha-D-ribose 1-diphosphate + anthranilate [RHEA:11768]
  Cofactors: Mg(2+)
  Evidence for the pathway: by sequence model
Step 3 of 5: N-(5'-phosphoribosyl)anthranilate isomerase, gene trpF (Glov_1212), UniProt B3E754, EC 5.3.1.24
  N-(5-phospho-beta-D-ribosyl)anthranilate = 1-(2-carboxyphenylamino)-1-deoxy-D-ribulose 5-phosphate [RHEA:21540]
  Evidence for the pathway: by sequence model
